Text mining of the figure suggests these Homo sapiens genes: LCK, CBLC, CD37, CD33, ZAP70, CD38, FOS, LAT, JUN, GRB2, RASGRP1, ICOS, CD28

Caption: Genes associated with TCR signaling that are differentially expressed are shaded in grey; genes with a white background represent genes that were not significantly differentially expressed.
Paper: Transcriptional Profiling of Ileocecal Valve of Holstein Dairy Cows Infected with Mycobacterium avium subsp. Paratuberculosis. Randy J. Hempel, et al. PLoS One. 2016;11(4):e0153932. PMC4836751, F5
Pathway figure: Transcriptional Profiling of Ileocecal Valve of Holstein Dairy Cows Infected with Mycobacterium avium subsp. Paratuberculosis
